Ankrah2021 - Genome scale metabolic model of Drosophila gut microbe Acetobacter pomorum (BioModels MODEL2002040003): tRNA Charging
Organism: Acetobacter pomorum
16 reactions and 17 genes.

1. Alanyl-tRNA synthetase, EC 6.1.1.7
   L-Alanine + ATP + tRNA(Ala) => L-Alanyl-tRNA(Ala) + AMP + Diphosphate  (cytoplasm)
   Genes: ApDm4_2532

2. Aspartyl-tRNA synthetase, EC 6.1.1.12
   L-Aspartate + ATP + tRNA(Asp) => AMP + L-Aspartyl-tRNA(Asp) + Diphosphate  (cytoplasm)
   Genes: ApDm4_1552

3. Cysteinyl-tRNA synthetase, EC 6.1.1.16
   ATP + L-Cysteine + tRNA(Cys) => AMP + L-Cysteinyl-tRNA(Cys) + Diphosphate  (cytoplasm)
   Genes: ApDm4_1970

4. Methionyl-tRNA formyltransferase, EC 2.1.2.9
   10-Formyltetrahydrofolate + L-Methionyl-tRNA (Met) => N-Formylmethionyl-tRNA + H+ + 5,6,7,8-Tetrahydrofolate  (cytoplasm)
   Genes: ApDm4_2645

5. Glycyl-tRNA synthetase, EC 6.1.1.14
   ATP + Glycine + tRNA(Gly) => AMP + Glycyl-tRNA(Gly) + Diphosphate  (cytoplasm)
   Genes: ApDm4_0449 and ApDm4_0450

6. Histidyl-tRNA synthetase, EC 6.1.1.21
   ATP + L-Histidine + tRNA(His) => AMP + L-Histidyl-tRNA(His) + Diphosphate  (cytoplasm)
   Genes: ApDm4_0687

7. Isoleucyl-tRNA synthetase, EC 6.1.1.5
   ATP + L-Isoleucine + tRNA(Ile) => AMP + L-Isoleucyl-tRNA(Ile) + Diphosphate  (cytoplasm)
   Genes: ApDm4_2577

8. Leucyl-tRNA synthetase, EC 6.1.1.4
   ATP + L-Leucine + tRNA(Leu) => AMP + L-Leucyl-tRNA(Leu) + Diphosphate  (cytoplasm)
   Genes: ApDm4_0993

9. Phenylalanyl-tRNA synthetase, EC 6.1.1.20
   ATP + L-Phenylalanine + tRNA(Phe) => AMP + L-Phenylalanyl-tRNA(Phe) + Diphosphate  (cytoplasm)
   Genes: ApDm4_0793 and ApDm4_0794

10. Prolyl-tRNA synthetase, EC 6.1.1.15
   ATP + L-Proline + tRNA(Pro) => AMP + Diphosphate + L-Prolyl-tRNA(Pro)  (cytoplasm)
   Genes: ApDm4_1657

11. Seryl-tRNA synthetase, EC 6.1.1.11
   ATP + L-Serine + tRNA(Ser) => AMP + Diphosphate + L-Seryl-tRNA(Ser)  (cytoplasm)
   Genes: ApDm4_2174

12. Seryl-tRNA synthetase (selenocystein), EC 6.1.1.11
   ATP + L-Serine + tRNA(SeCys) => AMP + Diphosphate + L-Seryl-tRNA(Sec)  (cytoplasm)
   Genes: ApDm4_2174

13. Threonyl-tRNA synthetase, EC 6.1.1.3
   ATP + L-Threonine + tRNA(Thr) => AMP + Diphosphate + L-Threonyl-tRNA(Thr)  (cytoplasm)
   Genes: ApDm4_1040

14. Tryptophanyl-tRNA synthetase, EC 6.1.1.2
   ATP + tRNA(Trp) + L-Tryptophan => AMP + Diphosphate + L-Tryptophanyl-tRNA(Trp)  (cytoplasm)
   Genes: ApDm4_0265

15. Tyrosyl-tRNA synthetase, EC 6.1.1.1
   ATP + tRNA(Tyr) + L-Tyrosine => AMP + Diphosphate + L-Tyrosyl-tRNA(Tyr)  (cytoplasm)
   Genes: ApDm4_1991

16. Valyl-tRNA synthetase, EC 6.1.1.9
   ATP + tRNA(Val) + L-Valine => AMP + Diphosphate + L-Valyl-tRNA(Val)  (cytoplasm)
   Genes: ApDm4_0575

Genes: ApDm4_2532, ApDm4_1552, ApDm4_1970, ApDm4_2645, ApDm4_0449, ApDm4_0450, ApDm4_0687, ApDm4_2577, ApDm4_0993, ApDm4_0793, ApDm4_0794, ApDm4_1657, ApDm4_2174, ApDm4_1040, ApDm4_0265, ApDm4_1991, ApDm4_0575